Caption: Schematic illustration of the circSIPA1L1/miR-411-5p/RAB9A axis.
Paper: Circular RNA circSIPA1L1 Contributes to Osteosarcoma Progression Through the miR-411-5p/RAB9A Signaling Pathway. Yining Xu, et al. Front Cell Dev Biol. 2021;9:642605. PMC8100523, F8
Pathway figure: Circular RNA circSIPA1L1 Contributes to Osteosarcoma Progression Through the miR-411-5p/RAB9A Signaling Pathway
